A drug

Properties:
* Component: Ginseng, Glycyrrhiza, Processed ginger, (Atractylodes rhizome | Atractylodes lancea rhizome)

Efficacy:
* Analgesic, Antidiarrheal, Anti-emetic, Stomachic

The drug described above: Ninjinto
KEGG drug D07027
Also called: Richugan

Classification:
* Therapeutic category of drugs in Japan > 5  Crude drugs and Chinese medicine formulations > 52  Traditional Chinese medicines > 520  Traditional Chinese medicines > 5200  Traditional Chinese medicines
* Classification of Japanese OTC drugs > Kampo preparations > 78 Kampo formulas (210 formulas)
* Risk category of Japanese OTC drugs > Second-class OTC drugs > TCM formulas > Ninjinto
* Traditional Chinese Medicine in Japan > Formulas > Formulas for stomach > Antidiarrheal and antiemetic formulas
* Traditional Chinese Medicine in Japan > Formulas > Formulas for warming the interior > Formulas for warming the interior

Comment:
* Therapeutic category: 5200
* Product: D07027<JP>

Cross-references:
* PubChem: 51091369
